VPS34 (SGD:S000004230)
Organism: Saccharomyces cerevisiae S288C
Type: Gene Ontology causal activity model

Annotated activities:
- VPS34 has 1-phosphatidylinositol-3-kinase activity [PMID 8385367]
- VPS34 acts in macroautophagy (part of cellular response to potassium ion starvation) [PMID 32788210]
- VPS34 acts in pexophagy [PMID 21121900]
- VPS34 acts in phosphatidylinositol phosphate biosynthetic process [PMID 7989323]
- VPS34 acts in positive regulation of transcription elongation by RNA polymerase II [PMID 23335340]
- VPS34 has protein kinase activity [PMID 7989323]
Other statements:
- VPS34 (located in cytosol) [PMID 26928762]
- VPS34 (located in endosome) [PMID 16421251]
- VPS34 (located in fungal-type vacuole membrane) [PMID 16421251]
- VPS34 (located in nucleus-vacuole junction) [PMID 23335340]
- VPS34 (located in peroxisome) [PMID 21121900]
- VPS34 (located in phagophore assembly site) [PMID 16421251]
- VPS34 (part of phosphatidylinositol 3-kinase complex, class III, type I) [PMID 11157979]
- VPS34 (part of phosphatidylinositol 3-kinase complex, class III, type II) [PMID 11157979]